MNXR158251: HMR 0178

Reaction: nonanoyl-CoA (MNXM1104669) [side 1] = nonanoyl-CoA (MNXM1104669) [side 2]
Mass and charge balanced. Transport between compartments.
Compounds:
- nonanoyl-CoA (MNXM1104669; chebi:76291), C30H48N7O17P3S, charge -4, SMILES CCCCCCCCC(=O)SCCNC(=O)CCNC(=O)[C@H](O)C(C)(C)COP(=O)([O-])OP(=O)([O-])OC[C@H]1O[C@@H](N2C=NC3=C2N=CN=C3N)[C@H](O)[C@@H]1OP(=O)([O-])[O-]

The same reaction in each source database:
- BiGG HMR_0178 (HMR 0178): Nonanoyl Coenzyme A [mitochondrion] = Nonanoyl Coenzyme A [cytosol]
- VMH HMR_0178: Nonanoyl-CoA [cytosol] => Nonanoyl-CoA [mitochondrion]
